EC 3.1.1.88: pyrethroid hydrolase

Other names: permethrinase; pyrethroid-cleaving enzyme; pyrethroid-hydrolyzing carboxylesterase; pyrethroid-hydrolyzing esterase; pyrethroid-selective esterase
Class: Hydrolases (EC 3.-.-.-) > Acting on ester bonds (EC 3.1.-.-) > Carboxylic ester hydrolases (EC 3.1.1.-)
Reaction catalysed:
- (-)-trans-permethrin + H2O = (3-phenoxyphenyl)methanol + (1S,3R)-3-(2,2-dichlorovinyl)-2,2-dimethylcyclopropanecarboxylate + H(+)
Rhea reactions: (-)-trans-permethrin + H2O = (3-phenoxyphenyl)methanol + (1S,3R)-3-(2,2-dichlorovinyl)-2,2-dimethylcyclopropanecarboxylate + H(+) (RHEA:30283)
Comments:
- The enzyme is involved in degradation of pyrethroid pesticides.
- The enzymes from Sphingobium sp., Klebsiella sp. and Aspergillus niger hydrolyze cis-permethrin at approximately equal rate to trans-permethrin.
- The enzyme from mouse hydrolyzes trans-permethrin at a rate about 22-fold higher than cis-permethrin.

Swiss-Prot proteins (6 in 4 organisms):
- Klebsiella sp: estP (Q52NW7)
- Mus musculus (Mouse): Ces2a (Q8QZR3), Ces2e (Q8BK48)
- Rattus norvegicus (Rat): Ces2a (Q8K3R0), Ces2e (G3V7J5)
- Sphingobium wenxiniae: pytH (C0LA90)
